Regulon: ModE regulon
Organism: Vibrio angustum S14
Source: RegPrecise 3
Regulator type: Transcription factor
Regulation mode: repressor (activator)
Size: 3 genes in 1 operons
Method: comparative genomics reconstruction; positions are relative to the first gene's start codon
Biological process: Molybdenum homeostasis
Effector: Molybdate
Regulator family: ModE
Regulator locus tag: VAS14_12629
Regulog: ModE - Vibrionales

Regulated operons:
Operon modA-modB-modC
  Site: CGATATGTAGTTTACTATATATCG at -43 (score 7.6)
  modA (VAS14_11339): Molybdate ABC transporter, substrate-binding protein
  modB (VAS14_11344): Molybdate ABC transporter, permease protein
  modC (VAS14_11349): Molybdate ABC transporter, ATP-binding protein
